Ar: innate immunity interactions
Curated in InnateDB. Organism: Mus musculus.

Complex of 3 interactors (physical association; Ar dna). chromatin immunoprecipitation assay, PMID 20685965